Organism: Oryctolagus cuniculus
Source: PhosphoSitePlus kinase-substrate dataset
Notation: residue and position, then seven residues on each side, with modifiable residues in lower case

Substrates (1):
- GYS1 (glycogen synthase 1): S11 SRTLsVSsLPGLEDW (in vitro, human kinase); S8 MPLSRTLsVSsLPGL (in vitro, human kinase)

Kinase: CSNK1A1 (casein kinase 1 alpha 1)
